Reaction: C80 dolichol diphosphate (MNXM726933) + Glycoprotein-Asn-oligosaccharides (MNXM731914) = dolichyl diphosphooligosaccharide (MNXM738534) + L-asparagine residue (MNXM7711)
Not balanced or not checked.
Compounds:
- C80 dolichol diphosphate (MNXM726933; metacycM:CPD-17851), C80H131O7P2, charge -3, SMILES CC(C)=CCC/C(C)=C/CC/C(C)=C/CC/C(C)=C\CC/C(C)=C\CC/C(C)=C\CC/C(C)=C\CC/C(C)=C\CC/C(C)=C\CC/C(C)=C\CC/C(C)=C\CC/C(C)=C\CC/C(C)=C\CC/C(C)=C\CC/C(C)=C\CCC(C)CCOP(=O)([O-])OP(=O)([O-])[O-]
- Glycoprotein-Asn-oligosaccharides (MNXM731914; seedM:cpd27187), C4H6N2O2*3, charge 1, SMILES [*]NC(=O)C[C@H]([NH2+][*])C([*])=O
- dolichyl diphosphooligosaccharide (MNXM738534; metacycM:OLIGOSACCHARIDE-DIPHOSPHODOLICHOL), C80H131O7P2*, charge -2, SMILES [*]OP(=O)([O-])OP(=O)([O-])OCCC(C)CC/C=C(/C)CC/C=C(/C)CC/C=C(/C)CC/C=C(/C)CC/C=C(/C)CC/C=C(/C)CC/C=C(/C)CC/C=C(/C)CC/C=C(/C)CC/C=C(/C)CC/C=C(/C)CC/C=C(/C)CC/C=C(\C)CC/C=C(\C)CCC=C(C)C
- L-asparagine residue (MNXM7711; chebi:50347), C4H6N2O2*2, charge 0, SMILES [*]N[C@@H](CC(N)=O)C([*])=O

The same reaction in each source database:
- ModelSEED: OLIGOSACCHARIDE-DIPHOSPHODOLICHOL + Protein-L-Asparagine = Dolichyl diphosphate + Glycoprotein-Asn-oligosaccharides

Names: dolichyldiphosphooligosaccharide-protein oligosaccharyltransferase; 2.4.1.119-RXN.c; asparagine N-glycosyltransferase; dolichyl-diphosphooligosaccharide-protein glycotransferase; dolichyl-diphosphooligosaccharide:protein-L-asparagine oligopolysaccharidotransferase; dolichyldiphosphooligosaccharide-protein glycosyltransferase; dolichyldiphosphoryloligosaccharide-protein oligosaccharyltransferase; dolichylpyrophosphodiacetylchitobiose-protein glycosyltransferase; oligomannosyltransferase; oligosaccharide transferase; 2.4.1.119-RXN.e; 2.4.1.119-RXN.r; dolichyl-diphosphooligosaccharide--protein glycotransferase
EC numbers: 2.4.1.119 (Transferred entry: 2.4.99.18); 2.4.99.18 (dolichyl-diphosphooligosaccharide--protein glycotransferase)
Source identifiers: ModelSEED rxn17504, ModelSEED rxn37918, ModelSEED rxn37919
MetaNetX MNXR174068
